RENBP (Homo sapiens): relations recorded in HumanCyc
The pairs below are inferred automatically from reactions and complexes. Any citations are for those, not for the pair itself.

RENBP catalyses a step that precedes the step catalysed by GNE [PMID 10330343, 10431835, 11308027, 12499362].
RENBP controls consumption of N-acyl-D-glucosamine.
RENBP controls production of N-acyl-D-mannosamine.